FEN1-WRN complex
Homo sapiens, CORUM

Mutation FEN1 E359K from person with a history of family breast cancer disrupts FEN1/WRN interaction and gap dependent endonuclease activity, which impairs the cell’s ability to counteract replication stresses. which impairs the cell’s ability to counteract replication stresses (PMID:24608430)

Functions: telomere maintenance via semi-conservative replication
Purification: pull down
Reference: PMID 24608430

Subunits (2):
- FEN1 (flap structure-specific endonuclease 1): Flap endonuclease 1
- WRN (WRN RecQ like helicase): Bifunctional 3'-5' exonuclease/ATP-dependent helicase WRN
